L-alanine degradation III

Organism: Arabidopsis thaliana
Source: AraCyc PMN 17

Reaction steps:
1. L-alanine + 2-oxoglutarate <=> pyruvate + L-glutamate (EC 2.6.1.2; ALANINE-AMINOTRANSFERASE-RXN)
   enzyme: alanine:2-oxoglutarate aminotransferase, encoded by AOAT1 (AT1G23310); located in peroxisome; evidence: PMID 12631323, 12529529. Note: AOAT1 (GGAT1) is peroxisomal located. Knock-out plants have reduced activity of AOAT, GPAT (glutamate:pyruvate aminotransferase), AGAT (alanine:glyoxylate aminotransferase) and GGAT (glutamate:glyoxylate aminotransferase). The GGAT and AGAT activities were reduced most drastically. These indicate AOAT1 is primarily involved in photorespiration[PMID 12631323]. Similary, AOAT2 (GGAT2), which is predicted to be located in the peroxisome, is likely involved in photorespiration. In vitro assay of the recombinant proteins indicated that GGAT1 and GGAT2 have four aminotransferase activities, namely GGAT, AGAT, GPAT and AOAT. The two recombinant proteins exhibited very similar Km values towards amino acid substrates glutamate and alanine, as well as the oxoacid substrates glyoxylate, pyruvate and 2-oxoglutarate[PMID 12529529].
   enzyme: alanine transaminase, encoded by AOAT1 (AT1G23310); located in peroxisome; evidence: PMID 12631323, 12529529. Note: AOAT1 (GGAT1) is peroxisomal located. Knock-out plants have reduced activity of AOAT, GPAT (glutamate:pyruvate aminotransferase), AGAT (alanine:glyoxylate aminotransferase) and GGAT (glutamate:glyoxylate aminotransferase). The GGAT and AGAT activities were reduced most drastically. These indicate AOAT1 is primarily involved in photorespiration[PMID 12631323]. Similary, AOAT2 (GGAT2), which is predicted to be located in the peroxisome, is likely involved in photorespiration. In vitro assay of the recombinant proteins indicated that GGAT1 and GGAT2 have four aminotransferase activities, namely GGAT, AGAT, GPAT and AOAT. The two recombinant proteins exhibited very similar Km values towards amino acid substrates glutamate and alanine, as well as the oxoacid substrates glyoxylate, pyruvate and 2-oxoglutarate[PMID 12529529].
   enzyme: alanine transaminase, encoded by AT1G17300, AT1G72330
   enzyme: L-alanine:2-oxoglutarate aminotransferase, encoded by TAA1 (AT1G70560); evidence: PMID 18394996, 18394997. Note: The TAA1 protein is involved in the formation of indole-3-pyruvate, a precursor to indole-3-acetate (IAA), a biologically important auxin that acts as a phytohormone in many plant species [PMID 18394996, 18394997, 15749753]. In vitro assays reveal that this pyridoxal 5'-phosphate (PLP)-dependent aminotransferase can act on a number of different L-amino acids, including L-phenylalaine, L-tyrosine, L-leucine, L-alanine, L-methionine, and L-glutamine using either pyruvate or 2-oxoglutarate as a cosubstrate [PMID 18394996]. However, enzymatic assays, in silico docking experiments, and mutant phenotypic analyses all suggest that L-tryptophan is the in vivo substrate for this enzyme [PMID 18394996, 18394997]. TAA1 has a Km of 0.29 mM and a Vmax of 12.9 μM/min when tested with L-tryptophan and pyruvate [PMID 18394996]. It is unclear whether pyruvate or 2-oxoglutarate is the more biologically relevant cosubstrate for this enzyme. The gene encoding this protein was identified in screens for shade avoidance mutants [PMID 18394996] and mutants with a weak ethylene insensitivity [PMID 18394997] suggesting that the auxin synthesized through a TAA1-mediated pathway is particularly important for the responses to specific environmental and hormonal stimuli. In addition, normal developmental processes, such as embryogenesis, that require proper auxin levels, are disrupted when TAA1 and one or more of its closely related family members (i.e. TAR1 and TAR2) are knocked-out in Arabidopsis plants [PMID 18394997]. This enzyme activity appears to be widely distributed in the plant kingdom, based on the ability of enzymatic extracts from 30 different species distributed among 16 families, to catalyze the formation of IPA in a transaminase reaction. Three species of algae also have this activity.
   enzyme: alanine:2-oxoglutarate aminotransferase, encoded by AOAT2 (AT1G70580); located in peroxisome; evidence: PMID 12529529. Note: In vitro assay of the recombinant proteins indicated that GGAT1 and GGAT2 have four aminotransferase activities, namely GGAT, AGAT, GPAT and AOAT. The two recombinant proteins exhibited very similar Km values towards amino acid substrates glutamate and alanine, as well as the oxoacid substrates glyoxylate, pyruvate and 2-oxoglutarate[PMID 12529529]. AOAT2 (GGAT2), which is predicted to be located in the peroxisome, is likely involved in photorespiration.
   enzyme: alanine transaminase, encoded by AOAT2 (AT1G70580); located in peroxisome; evidence: PMID 12529529. Note: In vitro assay of the recombinant proteins indicated that GGAT1 and GGAT2 have four aminotransferase activities, namely GGAT, AGAT, GPAT and AOAT. The two recombinant proteins exhibited very similar Km values towards amino acid substrates glutamate and alanine, as well as the oxoacid substrates glyoxylate, pyruvate and 2-oxoglutarate[PMID 12529529]. AOAT2 (GGAT2), which is predicted to be located in the peroxisome, is likely involved in photorespiration.
   enzyme: alanine transaminase, encoded by AOAT4 (AT1G17290); located in cytosol; evidence: PMID 17319845. Note: Expression of AlaAT1 and AlaAT2 (AOAT4 and AOAT3, respectively) are induced under hypoxic conditions, oxygen stress. Comparison of the AlaAT1 knock-out mutants with wild type plants for alanine concentration changes over hypoxic stress and the subsequent recovery indicated that AlaAT1 is primarily involved in alanine breakdown during recovery from low oxygen stress. Alanine biosynthesis under hypoxia does not require AlaAT1 activity.

Genes (6): GGT1, AT1G17300, TAA1, AOAT2, ALAAT2, AlaAT1

Identifier: ALANINE-DEG3-PWY
Pathway class: L-alanine Degradation
References: PMID 12529529, 12631323, 17319845, 1992953, 16495081, 10762259

Summary:
Supporting evidence for this pathway in Arabidopsis thaliana col: This pathway is on the list of Common Viridiplantae Pathways (CVP) generated for the COMET project, which includes pathways that are thought to be present in all or most Viridiplantae species including algae. All UPP pathways are automatically imported into databases regardless of Pathologic predictions. Summary from MetaCyc: In eukaryotes, L-alanine is degraded through transamination to pyruvate by alanine aminotransferase. Pyruvate is transported into the mitochondrion where it is oxidatively decarboxylated by the pyruvate dehydrogenase complex to carbon dioxide and acetyl-CoA (as shown in the pathway link). Acetyl-CoA enters the TCA cycle. Biosynthetically, pyruvate is involved in gluconeogenesis (see MetaCyc pathway gluconeogenesis I) and is also a precursor of the pyruvate family of amino acids: alanine, valine, leucine and isoleucine. In plants and bacteria, it is also a precursor of isoprenoids (see MetaCyc pathway methylerythritol phosphate pathway I). Alanine aminotransferase is a commonly used diagnostic marker in humans. It is produced mainly in the liver and its presence in serum is an indicator of liver disease [PMID 1992953]. The enzyme is present as isozymes in both the cytosol and mitochondrion. Expression of the isozymes varies among tissues and is species-specific (in [PMID 16495081]). In bacteria, alanine is converted to pyruvate by oxidative deamination () (see MetaCyc pathway L-alanine degradation IV). An alanine aminotransferase has been identified in the archaeon Pyrococcus furiosus and is thought to function biosynthetically, transaminating pyruvate with glutamate [PMID 10762259] (see MetaCyc pathway pyruvate fermentation to acetate and alanine.
